Pathway figure: piRNAs related to the epigenetic control of pathways involved in vesicles transport, phagocytosis, demyelination, apoptosis, inflammation, loss of sensation, and pain are differentially expressed in leprosy patient (LP)
Paper: Leprosy piRnome: exploring new possibilities for an old disease. Pablo Pinto, et al. Sci Rep. 2020;10:12648. PMC7387468, F3
Automatic matches of the figure's words to Homo sapiens gene names (unchecked): DUSP8, GLI4, SLC4A2, GGCX, CACNA1C, GAS6, KNOP1, CARF, ETV6, CRY1, CLVS2, SLC1A2, TYRO3, TMEM59, KCNK13, CASP8, SLC9A2, NOS1, SV2C, ENTPD5, CASP3, GNA11, GNAI3, SHISA6, TRPV1, IL21R, IL23R, KCNQ2, KCNH1

Caption: piRNAs related to the epigenetic control of pathways involved in vesicles transport, phagocytosis, demyelination, apoptosis, inflammation, loss of sensation, and pain are differentially expressed in leprosy patient (LP). DE piRNAs do not act on the same targets of miRNA, but they synergistically regulate the same pathway, e.g., infection route by AKA1, TMEM59 and ITSN1 involved in mycobacterial endocytosis in neurons and anti-apoptotic pathways (CARF). Skin anesthesia or hypoesthesia and pain are characteristic of leprosy and have been related to calcium and potassium channel proteins, including SHISA6, KCNMA1, KCNQ2, KCNH1, CACNA1C, SLC1A2 and KCNK13, which are all targets of piRNAs DE. Inflammation and neuropathic pain are part of leprosy clinical aspects and may be moderated by MAPK, HOMER1, PLEKHG4, SLC4A2, GLI4, and DUSP8 by RHOA pathways. ETV6 and CARF are associated with neural regeneration and differentiation of stem cells into Schwann cells. Other important mechanisms of regulating SC maturation and axon regeneration after nerve injury are promoted by pro-regenerative macrophages and are dependent on GGCX, vitamin K, IL-6R and DUSP8 induced by GAS6 stimulation. Pro-regenerative macrophages clear debris in the nerve microenvironment and are essential for axon regeneration. The permanence of pro-regenerative macrophages in the lesional microenvironment promote remyelination and SC differentiation, reducing immature SC density.
